Reaction: NAD+ + AKR4C8 <-> Enzyme-ligand complex (SABIO-RK)

Arabidopsis thaliana: With NAD(+) or NADP(+) as acceptor (EC 1.1.1), AKR4C8 (O80944). Source: Characterization of two novel aldo-keto reductases from Arabidopsis: expression patterns, broad substrate specificity, and an open active-site structure suggest a role in toxicant metabolism following stress (PMID 19616008).
  AKR4C8 + NAD+ => Enzyme-ligand complex